T-box(Trp) regulon
Streptococcus suis 05ZYH33, RegPrecise 3

Biological process: Amino acid metabolism
Effector: Trp-tRNA
Regulator family: RF00230
Regulog: T-box(Trp) - Streptococcaceae
Regulator type: RNA regulatory element
Size: 5 genes in 2 operons
Method: comparative genomics reconstruction; positions are relative to the first gene's start codon

Regulated operons:
- trpX-trpY-trpZ-trpZ. Element: AGGAGAGTTAACGAA... at -372 (score 33.2). Genes: trpX (SSU05_1487): Predicted ABC transporter for tryptophane, substrate-binding protein TrpX; trpY (SSU05_1486): Predicted ABC transporter for tryptophane, permease protein TrpY; trpZ (SSU05_1485): Predicted ABC transporter for tryptophane, ATP-binding protein TrpZ; trpZ (SSU05_1484): Predicted ABC transporter for tryptophane, ATP-binding protein TrpZ.
- trpS. Element: TATAATAGGAATCAA... at -188 (score 98.6). Genes: trpS (SSU05_2184): Tryptophanyl-tRNA synthetase (EC 6.1.1.2) ## type 2.
